Ivns1abp (MGI:MGI:2152389)
Organism: Mus musculus
Type: Gene Ontology causal activity model

Annotated activities:
- Ivns1abp acts causally upstream of or within negative regulation of intrinsic apoptotic signaling pathway [PMID 15485691]
- Ivns1abp has protein binding; input Krit1 [PMID 22970292]
Other statements:
- Ivns1abp (located in nucleus) [PMID 22970292]